Protein: Rag2 (recombination activating gene 2)
Species: Mus musculus
Database: PhosphoSitePlus regulatory sites
Protein type: Cell development/differentiation; Histone-binding; Lipid-binding
UniProt: P21784

Modified sites with a known effect (1):
- T490 phosphorylation: QIARALQtPKRNPPL | domain RAG2_PHD | function: protein degradation; molecular association, regulation; intracellular localization | other binding: Other (disrupted) | note: T490A mutation reduces RAG2 rate of diffusion in the nucleus; T490A mutation increases RAG2 colocalization with H3K4me3 | PMID 12205088; 31075127
